MNXR131856: fucosylgalactoside 3-alpha-galactosyltransferase

Reaction: UDP + alpha-D-Galactosyl-1,3-alpha-L-fucosyl-1,2-beta-D-galactosyl-1-p-nitrophenyl = UDP-alpha-D-galactose + alpha-L-Fucosyl-1,2-beta-D-galactosyl-1-p-nitrophenyl
Not balanced or not checked.
Compounds:
- UDP (MNXM1102128; chebi:58223), C9H11N2O12P2, charge -3, SMILES O=C1C=CN([C@@H]2O[C@H](COP(=O)([O-])OP(=O)([O-])[O-])[C@@H](O)[C@H]2O)C(=O)N1
- alpha-D-Galactosyl-1,3-alpha-L-fucosyl-1,2-beta-D-galactosyl-1-p-nitrophenyl (MNXM166950; sabiorkM:28560)
- UDP-alpha-D-galactose (MNXM1104754; chebi:66914), C15H22N2O17P2, charge -2, SMILES O=C1C=CN([C@@H]2O[C@H](COP(=O)([O-])OP(=O)([O-])O[C@H]3O[C@H](CO)[C@H](O)[C@H](O)[C@H]3O)[C@@H](O)[C@H]2O)C(=O)N1
- alpha-L-Fucosyl-1,2-beta-D-galactosyl-1-p-nitrophenyl (MNXM166970; sabiorkM:28561)
EC numbers: 2.4.1.37 (fucosylgalactoside 3-alpha-galactosyltransferase)

The same reaction in each source database:
- SABIO-RK 13221: UDP-D-galactose + alpha-L-Fucosyl-1,2-beta-D-galactosyl-1-p-nitrophenyl = UDP + alpha-D-Galactosyl-1,3-alpha-L-fucosyl-1,2-beta-D-galactosyl-1-p-nitrophenyl
